TMOD3: innate immunity interactions
Curated in InnateDB. Organism: Homo sapiens.

- Complex of 7 interactors (physical association). pull down, epithelial cell, cervical cancer cell line, PMID 22483800
- H2AFY interacts with TMOD3 (physical association). chromatin immunoprecipitation assay, epithelial cell, breast adenocarcinoma cell line, PMID 24752897
- ISG15 interacts with TMOD3 (physical association). affinity chromatography technology, PMID 16009940; unspecified method, epithelial cell, cervical cancer cell line, PMID 16009940
- PELP1 interacts with TMOD3 (physical association). chromatin immunoprecipitation assay, epithelial cell, breast adenocarcinoma cell line, PMID 24752897